HTR2A mutation
KEGG variant 3356v1, Homo sapiens
Type: Loss of function
Gene: HTR2A  5-hydroxytryptamine receptor 2A isoform 1

Variations
- mutations; OmimVar: 182135

Networks
- Neuroactive ligand signaling (nt06544)

Diseases
- Obsessive-compulsive disorder (H01450)
- Major depressive disorder (H01646)
- Schizophrenia (H01649)

References
- Williams J et al. Meta-analysis of association between the 5-HT2a receptor T102C polymorphism and schizophrenia. EMASS Collaborative Group. European Multicentre Association Study  of Schizophrenia. Lancet 349:1221 (1997) PMID:9130948
- Walitza S et al. Pilot study on HTR2A promoter polymorphism, -1438G/A (rs6311) and a nearby copy number variation showed association with onset and severity in early onset  obsessive-compulsive disorder. J Neural Transm (Vienna) 119:507-15 (2012) doi:10.1007/s00702-011-0699-1
- McMahon FJ et al. Variation in the gene encoding the serotonin 2A receptor is associated with outcome of antidepressant treatment. Am J Hum Genet 78:804-814 (2006) doi:10.1086/503820
